The sterol or mevalonate pathway
Proteostatic Tactics in the Strategy of Sterol Regulation. Margaret A. Wangeline, et al. Annu Rev Cell Dev Biol. 2017 Oct 6;33:467-489. PMC6037418, F1

The sterol or mevalonate pathway. Only the salient features of this widely conserved and essential biosynthetic pathway are shown. The carbon number for some intermediates is shown in black circles (because carbon is black). Orange arrows indicate the early, oxygen-independent section of the pathway. Green arrows indicate the later, sterol-synthesizing, oxygen-dependent section of the pathway.

Text mining of the figure suggests these Homo sapiens genes: PTPN5, DHCR7
